Candidate Mus musculus genes, from OCR of the figure and alias matching: ac, Shh, Ptch1

Caption: Schematic representation of hypothesized interactions between Smoothened and the CB1 receptor in the embryo. Left panel. During typical development, Sonic Hedgehog (Shh) alleviates the repression of Smoothened (Smo) by Patched (Ptch1) which allows Smo to translocate to the primary cilium. In the primary cilium, Smo, a G-protein coupled receptor, activates Shh pathway signaling, partly through its association with Gαi proteins. Gαi inhibits adenyl cyclase (AC) which, by inhibiting the conversion of adenosine triphosphate (ATP) into cyclic adenosine monophosphate (cAMP), inhibits the accumulation of protein kinase A (PKA) and prevents the proteolytic processing of Gli transcription factors into their repressor forms (Gli R). By maintaining the Gli activator (Gli A) state, the inhibition of PKA facilitates the gene transcription necessary for normal cell proliferation and development. Right panel. Alcohol (EtOH) and cannabinoids converge onto the Shh pathway to alter typical development. A mechanism by which alcohol affects development is through its inhibition of Shh, which reduces the number of Smo molecules at the primary cilia, and thereby reduces the activation of Shh signaling cascades. Cannabinoids, on the other hand, have two mechanisms of action. First, cannabinoids directly inhibit Smo and prevent the signaling of Smo through Gαi proteins, as described above. Additionally, cannabinoids stimulate CB1 receptors that, in the primary cilia, form heterodimers with Smo. CB1-Smo heterodimers associate with Gαs proteins, in addition to Gαi proteins. When Gαs signaling is activated by CB1 receptor agonism, PKA is stimulated which increases Gli R and decreases Gli A. Co-exposure to alcohol and cannabinoids therefore, inhibits Shh and Smo-Gαi signaling, while simultaneously stimulating CB1-Gαs signaling, and ultimately causing a greater reduction in Shh pathway activation than does exposure to either drug alone.
Paper: Cannabinoids Exacerbate Alcohol Teratogenesis by a CB1-Hedgehog Interaction. Eric W. Fish, et al. Sci Rep. 2019;9:16057. PMC6831672, F6
Pathway figure: Hypothesized interactions between Smoothened and the CB1 receptor in the embryo
